Organism: Cronobacter sakazakii (strain ATCC BAA-894) (Enterobacter sakazakii)

Sub-pathway: UDP from UMP (UMPK route)
Step 1 of 1: Uridylate kinase, gene pyrH (ESA_03171), UniProt A7MGT0, EC 2.7.4.22
  UMP + ATP = UDP + ADP [RHEA:24400]
  Regulation: Allosterically activated by GTP. Inhibited by UTP.
  Location: Cytoplasm
  Evidence for the pathway: by sequence model

Sub-pathway: CTP from UDP
Step 2 of 2: CTP synthase, gene pyrG (ESA_00521), UniProt A7MQY9, EC 6.3.4.2
  UTP + L-glutamine + ATP + H2O = CTP + L-glutamate + ADP + phosphate + 2 H(+) [RHEA:26426]
  L-glutamine + H2O = L-glutamate + NH4(+) [RHEA:15889]
  UTP + NH4(+) + ATP = CTP + ADP + phosphate + 2 H(+) [RHEA:16597]
  Regulation: Allosterically activated by GTP, when glutamine is the substrate; GTP has no effect on the reaction when ammonia is the substrate. The allosteric effector GTP functions by stabilizing the protein conformation that binds the tetrahedral intermediate(s) formed during glutamine hydrolysis. Inhibited by the product CTP, via allosteric rather than competitive inhibition.
  Function: Catalyzes the ATP-dependent amination of UTP to CTP with either L-glutamine or ammonia as the source of nitrogen. Regulates intracellular CTP levels through interactions with the four ribonucleotide triphosphates.
  Evidence for the pathway: by sequence model

Pathway: CTP biosynthesis via de novo pathway (pyrimidine metabolism) in Cronobacter sakazakii (strain ATCC BAA-894) (Enterobacter sakazakii).
